porifersta-8,25(27)-dienol (cpd31753) in ModelSEED biochemistry

formula C29H48O, charge 0, mass 412.698; SMILES C=C(C)[C@@H](CC)CC[C@@H](C)[C@H]1CC[C@H]2C3=C(CC[C@]12C)[C@@]1(C)CC[C@H](O)C[C@@H]1CC3; InChIKey SIIPNKRMISTJGG-IXYHWDSJSA-N

Synonyms: stigmasta-8,25-dien-3-ol, (3beta,24S)

MetaCyc CPD-14903

Formed in:
- 4alpha,14alpha-dimethyl-porifersta-8,25(27)-dienol <=> porifersta-8,25(27)-dienol (rxn41853)
Consumed in:
- porifersta-8,25(27)-dienol <=> porifersta-7,25(27)-dienol (rxn42561)